DHB-Arginyl-Arginyl-Carrier-Proteins (cpd36408) in ModelSEED biochemistry

formula C27H43N7O12PR2S, charge 1; SMILES *[NH2+][C@@H](COP(=O)([O-])OCC(C)(C)[C@@H](O)C(=O)NCCC(=O)NCCSC(=O)[C@H](CCC[NH+]=C(N)N)NC(=O)c1cccc(O)c1O)C(*)=O

Synonyms: a 2,3-dihydroxybenzoyl-L-arginyl-[L-arginyl-carrier protein]

MetaCyc DHB-Arginyl-Arginyl-Carrier-Proteins

Formed in:
- 2,3-dihydroxybenzoate-VibB + L-arginyl-arginyl-carrier-proteins <=> ACP + DHB-Arginyl-Arginyl-Carrier-Proteins (rxn46540)
Consumed in:
- H2O + DHB-Arginyl-Arginyl-Carrier-Proteins + Seryl-Seryl-Carrier-Proteins <=> 2 H+ + 2 ACP + N-[N'-(2,3-dihydroxybenzoyl)arginyl]serine (rxn44205)